Signalling family: DMP1 signalling
Organism: Homo sapiens
Source: CellChatDB v2

Ligand -> receptor pairs (+ joins subunits):
- DMP1 -> ITGAV+ITGB3 (ecm-receptor; KEGG: hsa04512)

Ligand-side genes: DMP1 (Dentin matrix acidic phosphoprotein 1)
Receptor genes: ITGAV (Integrin alpha-V); ITGB3 (Integrin beta-3)